# Sodium/nucleoside cotransporter 1 (gene SLC28A1, UniProt O00337, HMDBP01844, locus 15q25.3); also called CNT 1, Concentrative nucleoside transporter 1, Na(+)/nucleoside cotransporter 1, Sodium-coupled nucleoside transporter 1, Solute carrier family 28 member 1, hCNT1

Organism: Homo sapiens
Location: Membrane; Multi-pass membrane protein
General function: Involved in nucleoside:sodium symporter activity
Specific function: Sodium-dependent and pyrimidine-selective. Exhibits the transport characteristics of the nucleoside transport system cit or N2 subtype (N2/cit) (selective for pyrimidine nucleosides and adenosine). It also transports the antiviral pyrimidine nucleoside analogs 3'-azido-3'-deoxythymidine (AZT) and 2',3'-dideoxycytidine (ddC). It may be involved in the intestinal absorption and renal handling of pyrimidine nucleoside analogs used to treat acquired immunodeficiency syndrome (AIDS). It has the following selective inhibition: adenosine, thymidine, cytidine, uridine >> guanosine, inosine.
Domains: Gate (PF07670), Nucleos_tra2_C (PF07662), Nucleos_tra2_N (PF01773)

## Pathways
Capecitabine Action Pathway (SMP00469); Capecitabine Metabolism Pathway (SMP00607); Gemcitabine Action Pathway (SMP00446); Gemcitabine Metabolism Pathway (SMP00603)

## Associated metabolites
Sodium

## Gene Ontology
Biological process: pyrimidine-containing compound transmembrane transport; nucleoside transport; nucleobase-containing compound metabolic process
Cellular component: apical plasma membrane; integral to plasma membrane
Component: membrane; cell part
Function: nucleoside:sodium symporter activity; nucleoside transmembrane transporter activity; nucleobase, nucleoside, nucleotide and nucleic acid transmembrane transporter activity; substrate-specific transmembrane transporter activity; transmembrane transporter activity; transporter activity; binding; nucleoside binding
Molecular function: pyrimidine- and adenine-specific:sodium symporter activity; nucleoside transmembrane transporter activity; nucleoside binding
Process: establishment of localization; transport

## References
PMID 14702039, PMID 15489334, PMID 16572171, PMID 9124315, PMID 10455109